Equation: guanosine 3'-diphosphate 5'-triphosphate + H2O = GTP + diphosphate + H(+)
Left side:
- guanosine 3'-diphosphate 5'-triphosphate [guanosine 3'-diphosphate 5'-triphosphate hexaanion]: CHEBI:142410; formula C10H12N5O20P5, charge -6; SMILES Nc1nc2c(ncn2[C@@H]2O[C@H](COP(=O)([O-])OP(=O)([O-])OP(=O)([O-])[O-])[C@@H](OP(=O)([O-])OP(=O)([O-])O)[C@H]2O)c(=O)[nH]1
- H2O [water]: CHEBI:15377; formula H2O, charge 0; SMILES O
Right side:
- GTP [GTP(4−)]: CHEBI:37565; formula C10H12N5O14P3, charge -4; SMILES Nc1nc2c(ncn2[C@@H]2O[C@H](COP(=O)([O-])OP(=O)([O-])OP(=O)([O-])[O-])[C@@H](O)[C@H]2O)c(=O)[nH]1
- diphosphate [diphosphate(3−)]: CHEBI:33019; formula HO7P2, charge -3; SMILES O=P([O-])([O-])OP(=O)([O-])O
- H(+) [hydron]: CHEBI:15378; formula H, charge 1; SMILES [H+]
Reaction SMILES (left to right): NC1=NC2=C(N=CN2[C@@H]2O[C@H](COP(=O)([O-])OP(=O)([O-])OP(=O)([O-])[O-])[C@@H](OP(=O)([O-])OP(=O)([O-])O)[C@H]2O)C(=O)N1.[H]O[H]>>NC1=NC2=C(N=CN2[C@@H]2O[C@H](COP(=O)([O-])OP(=O)([O-])OP(=O)([O-])[O-])[C@@H](O)[C@H]2O)C(=O)N1.O=P([O-])([O-])OP(=O)([O-])O.[H+]
Status: approved, chemically balanced.

Literature: PMID:365225

Enzyme classification: EC 3.1.7.2, guanosine-3',5'-bis(diphosphate) 3'-diphosphatase
Gene Ontology function: GO:0008893 guanosine-3',5'-bis(diphosphate) 3'-diphosphatase activity
Cross-references: EcoCyc RXN0-6427; MetaCyc RXN0-6427
Rhea entry RHEA:33055.
